Organism: Exiguobacterium artemiae (strain DSM 17290 / CCUG 55495 / CIP 109462 / JCM 13490 / 255-15) (Exiguobacterium sibiricum)

Sub-pathway: S-methyl-5-thio-alpha-D-ribose 1-phosphate from S-methyl-5'-thioadenosine (hydrolase route)
Step 1 of 2: 5'-methylthioadenosine/S-adenosylhomocysteine nucleosidase, gene mtnN (Exig_2065), UniProt B1YJD6, EC 3.2.2.9
  S-adenosyl-L-homocysteine + H2O = S-(5-deoxy-D-ribos-5-yl)-L-homocysteine + adenine [RHEA:17805]
  S-methyl-5'-thioadenosine + H2O = 5-(methylsulfanyl)-D-ribose + adenine [RHEA:13617]
  5'-deoxyadenosine + H2O => 5-deoxy-D-ribose + adenine [RHEA:29859]
  Function: Catalyzes the irreversible cleavage of the glycosidic bond in both 5'-methylthioadenosine (MTA) and S-adenosylhomocysteine (SAH/AdoHcy) to adenine and the corresponding thioribose, 5'-methylthioribose and S-ribosylhomocysteine, respectively. Also cleaves 5'-deoxyadenosine, a toxic by-product of radical S-adenosylmethionine (SAM) enzymes, into 5-deoxyribose and adenine.
  Evidence for the pathway: by sequence model
Step 2 of 2: Methylthioribose kinase, gene mtnK (Exig_0431), UniProt B1YIY3, EC 2.7.1.100
  5-(methylsulfanyl)-D-ribose + ATP = 5-(methylsulfanyl)-alpha-D-ribose 1-phosphate + ADP + H(+) [RHEA:22312]
  Function: Catalyzes the phosphorylation of methylthioribose into methylthioribose-1-phosphate.
  Evidence for the pathway: by sequence model

Sub-pathway: L-methionine from S-methyl-5-thio-alpha-D-ribose 1-phosphate
Step 1 of 6: Methylthioribose-1-phosphate isomerase, gene mtnA (Exig_0432), UniProt B1YIY4, EC 5.3.1.23
  5-(methylsulfanyl)-alpha-D-ribose 1-phosphate = 5-(methylsulfanyl)-D-ribulose 1-phosphate [RHEA:19989]
  Evidence for the pathway: by sequence model
Step 2 of 6: Methylthioribulose-1-phosphate dehydratase, gene mtnB (Exig_0428), UniProt B1YIY0, EC 4.2.1.109
  5-(methylsulfanyl)-D-ribulose 1-phosphate = 5-methylsulfanyl-2,3-dioxopentyl phosphate + H2O [RHEA:15549]
  Cofactors: Zn(2+)
  Function: Catalyzes the dehydration of methylthioribulose-1-phosphate (MTRu-1-P) into 2,3-diketo-5-methylthiopentyl-1-phosphate (DK-MTP-1-P).
  Evidence for the pathway: by sequence model
Step 3 of 6: 2,3-diketo-5-methylthiopentyl-1-phosphate enolase, gene mtnW (Exig_0430), UniProt B1YIY2, EC 5.3.2.5
  5-methylsulfanyl-2,3-dioxopentyl phosphate = 2-hydroxy-5-methylsulfanyl-3-oxopent-1-enyl phosphate [RHEA:18769]
  Cofactors: Mg(2+)
  Function: Catalyzes the enolization of 2,3-diketo-5-methylthiopentyl-1-phosphate (DK-MTP-1-P) into 2-hydroxy-3-keto-5-methylthiopentenyl-1-phosphate (HK-MTPenyl-1-P).
  Evidence for the pathway: by sequence model
Step 4 of 6: 2-hydroxy-3-keto-5-methylthiopentenyl-1-phosphate phosphatase, gene mtnX (Exig_0429), UniProt B1YIY1, EC 3.1.3.87
  2-hydroxy-5-methylsulfanyl-3-oxopent-1-enyl phosphate + H2O = 1,2-dihydroxy-5-(methylsulfanyl)pent-1-en-3-one + phosphate [RHEA:14481]
  Evidence for the pathway: by sequence model
Step 5 of 6: Acireductone dioxygenase, gene mtnD (Exig_0427), UniProt B1YIX9, EC 1.13.11.54, 1.13.11.53
  1,2-dihydroxy-5-(methylsulfanyl)pent-1-en-3-one + O2 = 3-(methylsulfanyl)propanoate + CO + formate + 2 H(+) [RHEA:14161]
  1,2-dihydroxy-5-(methylsulfanyl)pent-1-en-3-one + O2 = 4-methylsulfanyl-2-oxobutanoate + formate + 2 H(+) [RHEA:24504]
  Cofactors: Fe(2+), Ni(2+)
  Evidence for the pathway: by sequence model

Pathway: L-methionine biosynthesis via salvage pathway (amino-acid biosynthesis) in Exiguobacterium artemiae (strain DSM 17290 / CCUG 55495 / CIP 109462 / JCM 13490 / 255-15) (Exiguobacterium sibiricum).
